Text mining of the figure suggests these Homo sapiens genes: PLCG1, SRC, MTOR, IL17RC

Caption: Schematic diagram of IL-17A induces excessive autophagy via Src-PP2B-mTOR pathway in neurons under ischemic condition. IL-17A stimulates IL-17A receptor-mediated signaling pathway by binding with IL-17A receptor complex IL-17RA/RC, recruiting and phosphorylating Src kinase. P-Src-mediated PLCγ1 activation could increase PP2B activity, and then the activated PP2B induces excessive autophagy through dephosphorylating mTOR.
Paper: IL-17A-Mediated Excessive Autophagy Aggravated Neuronal Ischemic Injuries via Src-PP2B-mTOR Pathway. Ting Liu, et al. Front Immunol. 2019;10:2952. PMC6933613, F8
Pathway figure: Schematic diagram of IL-17A induces excessive autophagy via Src-PP2B-mTOR pathway in neurons under ischemic condition
